Poolman2009_GS_Metabolism_Arabidopsis (BioModels MODEL3618435756) (part 1 of 5)

Publication: PMID 19755544

This is the full scale model of the Arabidopsis metabolic network described in the article:
A Genome-scale Metabolic Model of Arabidopsis thaliana and Some of its Properties.
Poolman MG, Miguet L, Sweetlove LJ and Fell DA. Plant Physiol. 2009 Sep 15. [Epub ahead of print] PMID: 19755544 , doi: 10.1104/pp.109.141267
Abstract:
We describe the construction and analysis of a genome-scale metabolic model of Arabidopsis thaliana primarily derived from the annotations in the Aracyc database. We used techniques based on Linear Programming to demonstrate that: 1) the model is capable of producing biomass components (amino-acids, nucleotides, lipid, starch and cellulose) in the proportion observed experimentally in a heterotrophic suspension culture ; 2) That, approximately, only 15 % of the available reactions are needed for this purpose and that the size of this network is comparable to estimates of minimal network size for other organisms ; 3) That reactions may be grouped according to the changes in flux resulting from a hypothetical stimulus (in this case demand for ATP), and that this allows the identification of potential metabolic modules ; 4) That total ATP demand for growth and maintenance can be inferred, and that this is consistent with previous estimates in prokaryotes and yeast.

Compartments: DefaultCompartment (size 1)

Species
- 1-183-2-183-SN-GLYCEROL-PHOSPHOCHOLINE: symbol met_0
- 1-4-alpha-D-Glucan: symbol met_1
- 1-4-beta-D-Glucan: symbol met_2
- 1-6-alpha-D-glucan: symbol met_3
- 1-CHLORO-24-DINITROBENZENE: symbol met_4
- 1-KETO-2-METHYLVALERATE: symbol met_5
- 1-L-MYO-INOSITOL-1-P: symbol met_6
- 1-O-SINAPOYL-BETA-D-GLUCOSE: symbol met_7
- 10-FORMYL-THF: symbol met_8
- 12-BIS-O-SINAPOYL-BETA-D-GLUCOSIDE: symbol met_9
- 12-OXO-CIS-9-DODECENOATE: symbol met_10
- 12-OXO-TRANS-10-DODECENOATE: symbol met_11
- 13-HYDROPEROXYOCTADECA-911-DIENOATE: symbol met_12
- 13-HYDROXY-MAGNESIUM-PROTOPORP: symbol met_13
- 131-OXO-MAGNESIUM-PROTOPORPHYRIN-IX-13-M: symbol met_14
- 14-BETA-D-XYLANN: symbol met_15
- 16-HYDROXYPALMITATE: symbol met_16
- 18-HYDROXYOLEATE: symbol met_17
- 18-OXOOLEATE: symbol met_18
- 2,3-dihydrodipicolinate: symbol met_19
- 2-2-METHYLTHIOETHYLMALIC-ACID: symbol met_20
- 2-3-CARBOXY-3-AMINOPROPYL-L-HISTIDINE: symbol met_21
- 2-3-CARBOXY-3-METHYLAMMONIOPROPYL-L-: symbol met_22
- 2-ACETO-2-HYDROXY-BUTYRATE: symbol met_23
- 2-ACETO-LACTATE: symbol met_24
- 2-C-METHYL-D-ERYTHRITOL-4-PHOSPHATE: symbol met_25
- 2-COUMARATE: symbol met_26
- 2-D-THREO-HYDROXY-3-CARBOXY-ISOCAPROATE: symbol met_27
- 2-DEHYDROPANTOATE: symbol met_28
- 2-HYDROXY-3-KETO-5-METHYLTHIO-1-PHOSPHOP: symbol met_29
- 2-HYDROXYPHYTANOYL-COA: symbol met_30
- 2-KETO-3-METHYL-VALERATE: symbol met_31
- 2-KETO-ISOVALERATE: symbol met_32
- 2-KETOGLUTARATE: symbol met_33
- 2-METHYL-3-HYDROXY-BUTYRYL-COA: symbol met_34
- 2-METHYL-3-PHYTYL-14-NAPHTHOQUINONE: symbol met_35
- 2-METHYL-6-SOLANYL-14-BENZOQUINONE: symbol met_36
- 2-METHYL-ACETO-ACETYL-COA: symbol met_37
- 2-METHYL-BUTYRYL-COA: symbol met_38
- 2-OXO-5-METHYLTHIOPENTANOIC-ACID: symbol met_39
- 2-OXOBUTANOATE: symbol met_40
- 2-PG: symbol met_41
- 2-PHOSPHO-4-CYTIDINE-5-DIPHOSPHO-2-C-MET: symbol met_42
- 2-THIOURIDINE: symbol met_43
- 2C-METH-D-ERYTHRITOL-CYCLODIPHOSPHATE: symbol met_44
- 2K-4CH3-PENTANOATE: symbol met_45
- 2K-ADIPATE: symbol met_46
- 3,4-DIHYDROXYBENZOATE: symbol met_47
- 3-2-METHYLTHIOETHYLMALIC-ACID: symbol met_48
- 3-ACETOACETYL-COA: symbol met_49
- 3-AMINO-PROPANAL: symbol met_50
- 3-BENZOYLOXYPROPYL-GLUCOSINOLATE: symbol met_51
- 3-CARBOXY-3-HYDROXY-ISOCAPROATE: symbol met_52
- 3-CYANOPYRIDINE: symbol met_53
- 3-DEHYDRO-SHIKIMATE: symbol met_54
- 3-DEOXY-D-ARABINO-HEPTULOSONATE-7-P: symbol met_55
- 3-ENOLPYRUVYL-SHIKIMATE-5P: symbol met_56
- 3-HEXAPRENYL-4-HYDROXY-5-METHOXYBENZOATE: symbol met_57
- 3-HEXAPRENYL-45-DIHYDROXYBENZOATE: symbol met_58
- 3-HYDROXY-3-METHYL-GLUTARYL-COA: symbol met_59
- 3-HYDROXY-ISOBUTYRATE: symbol met_60
- 3-HYDROXY-ISOBUTYRYL-COA: symbol met_61
- 3-HYDROXY-PROPIONATE: symbol met_62
- 3-HYDROXY-PROPIONYL-COA: symbol met_63
- 3-HYDROXYPROPYL-GLUCOSINOLATE: symbol met_64
- 3-KETOBUTYRATE: symbol met_65
- 3-KETOLACTOSE: symbol met_66
- 3-MERCAPTO-PYRUVATE: symbol met_67
- 3-METHYL-1-246-TRIHYDROXYPHENYLBUTAN: symbol met_68
- 3-METHYL-CROTONYL-COA: symbol met_69
- 3-METHYLSULFINYLPROPYL-GLUCOSINOLATE: symbol met_70
- 3-METHYLTHIOPROPANALDOXIME: symbol met_71
- 3-METHYLTHIOPROPYL-DESULFO-GLUCOSINOLATE: symbol met_72
- 3-METHYLTHIOPROPYL-GLUCOSINOLATE: symbol met_73
- 3-METHYLTHIOPROPYLHYDROXAMIC-ACID: symbol met_74
- 3-OH-BENZALDEHYDE: symbol met_75
- 3-OH-BENZYL-ALCOHOL: symbol met_76
- 3-P-HYDROXYPYRUVATE: symbol met_77
- 3-P-SERINE: symbol met_78
- 3-UREIDO-PROPIONATE: symbol met_79
- 3457-TETRAHYDROXY-3-METHOXYFLAVONE: symbol met_80
- 35734-PENTAHYDROXYFLAVONE: symbol met_81
- 3Z-PHYTOCHROMOBILIN: symbol met_82
- 4-ALPHA-METHYL-5-ALPHA-CHOLEST-7-EN-3-ON: symbol met_83
- 4-AMINO-4-DEOXYCHORISMATE: symbol met_84
- 4-AMINO-BUTYRALDEHYDE: symbol met_85
- 4-AMINO-BUTYRATE: symbol met_86
- 4-COUMAROYLQUINATE: symbol met_87
- 4-CYTIDINE-5-DIPHOSPHO-2-C: symbol met_88
- 4-FUMARYL-ACETOACETATE: symbol met_89
- 4-GUANIDO-BUTYRAMIDE: symbol met_90
- 4-HYDROXY-3-INDOLYLMETHYL-GLUCOSINOLATE: symbol met_91
- 4-HYDROXY-BUTYRATE: symbol met_92
- 4-MALEYL-ACETOACETATE: symbol met_93
- 4-METHYL-824-CHOLESTADIENOL: symbol met_94
- 4-METHYL-MYO-INOSITOL: symbol met_95
- 4-P-PANTOTHENATE: symbol met_96
- 4-PRENYLPHLORISOBUTYROPHENONE: symbol met_97
- 44-DIMETHYL-824-CHOLESTADIENOL: symbol met_98
- 44-DIMETHYL-CHOLESTA-812-24-TRIENOL: symbol met_99
- 5,10-methenyl-thf: symbol met_100
- 5-ALPHA-CHOLESTA-724-DIEN-3-BETA-OL: symbol met_101
- 5-AMINO-LEVULINATE: symbol met_102
- 5-FORMYL-THF: symbol met_103
- 5-HYDROXY-CONIFERALDEHYDE: symbol met_104
- 5-HYDROXY-FERULIC-ACID: symbol met_105
- 5-HYDROXYISOURATE: symbol met_106
- 5-METHYL-THF: symbol met_107
- 5-METHYLTHIOADENOSINE: symbol met_108
- 5-O-METHYL-MYO-INOSITOL: symbol met_109
- 5-OXOPROLINE: symbol met_110
- 5-P-BETA-D-RIBOSYL-AMINE: symbol met_111
- 5-P-RIBOSYL-N-FORMYLGLYCINEAMIDE: symbol met_112
- 5-PHOSPHO-RIBOSYL-GLYCINEAMIDE: symbol met_113
- 5-PHOSPHORIBOSYL-5-AMINOIMIDAZOLE: symbol met_114
- 5-PHOSPHORIBOSYL-N-FORMYLGLYCINEAMIDINE: symbol met_115
- 572428-ERGOSTATRIENOL: symbol met_116
- 5734-TETRAHYDROXYFLAVONE: symbol met_117
- 7,8-dihydropteroate: symbol met_118
- 799-TRI-CIS-NEUROSPORENE: symbol met_119
- 7997-TETRA-CIS-LYCOPENE: symbol met_120
- 8-AMINO-7-OXONONANOATE: symbol met_121
- 9--OR-1016-DIHYDROXYPALMITATE: symbol met_122
- 910-EPOXY-18-HYDROXYSTEARATE: symbol met_123
- 91018-TRIHYDROXYSTEARATE: symbol met_124
- 99-DI-CIS-ZETA-CAROTENE: symbol met_125
- ACET
- ACETALD
- ACETOACETYL-COA: symbol met_128
- ACETYL-COA: symbol met_129
- ACETYL-GLU: symbol met_130
- ACETYLSERINE
- ACRYLAMIDE
- ACRYLATE
- ACRYLONITRILE
- ACRYLYL-COA: symbol met_135
- ADENINE
- ADENOSINE
- ADENOSINE5TRIPHOSPHO5ADENOSINE
- ADENOSINE_DIPHOSPHATE_RIBOSE
- ADENOSYL-HOMO-CYS: symbol met_140
- ADENYLOSUCC
- ADP
- ADP-D-GLUCOSE: symbol met_143
- AGMATHINE
- AICAR
- ALL-TRANS-HEPTAPRENYL-DIPHOSPHATE: symbol met_146
- ALL-TRANS-PENTAPRENYL-DIPHOSPHATE: symbol met_147
- ALLANTOATE
- ALLANTOIN
- ALLO-THR: symbol met_150
- ALLYSINE
- ALPHA-D-GALACTOSE: symbol met_152
- ALPHA-D-MANNOSYLCHITOBIO: symbol met_153
- ALPHA-GLC-6-P: symbol met_154
- ALPHA-GLUCOSE: symbol met_155
- ALPHA-MALTOSE: symbol met_156
- ALPHA-METHYL-5-ALPHA-ERGOSTA: symbol met_157
- ALPHA-TOCOPHEROL: symbol met_158
- AMINO-HYDROXYMETHYL-METHYL-PYR-P: symbol met_159
- AMINO-HYDROXYMETHYL-METHYLPYRIMIDINE-PP: symbol met_160
- AMINO-OH-HYDROXYMETHYL-DIHYDROPTERIDINE: symbol met_161
- AMINO-RIBOSYLAMINO-1H-3H-PYR-DIONE: symbol met_162
- AMMONIA
- AMP
- ANTHRANILATE
- APIGENIN
- APS
- ARABINOSE-5P: symbol met_168
- ARG
- ARSENATE
- ASCORBATE
- ASN
- ATP
- AcCoA
- AlphaKG
- B-ALANINE: symbol met_176
- BENZALDEHYDE
- BENZOATE
- BENZOSEMIQUINONE
- BENZOYLCOA
- BENZYL-ALCOHOL: symbol met_181
- BENZYL-DESULFOGLUCOSINOLATE: symbol met_182
- BENZYL-GLUCOSINOLATE: symbol met_183
- BETA-HYDROXY-4BETA-METHYL-5ALPHA-CHOLEST: symbol met_184
- BETA-TOCOPHEROL: symbol met_185
- BILIVERDINE
- BIOTIN
- BISOHMYR-GLC: symbol met_188
- BISOHMYR-GLUCOSAMINYL-1P: symbol met_189
- C55-PP-GLCNAC-MANNACA: symbol met_190
- C55-PP-GLCNAC-MANNACA-FUC4NAC: symbol met_191
- CADAVERINE
- CAFFEATE
- CAFFEOYL-COA: symbol met_194
- CAFFEOYLQUINATE
- CAFFEOYLSHIKIMATE
- CAMP
- CANAVANINOSUCCINATE
- CARBAMATE
- CARBAMOYL-P: symbol met_200
- CARBAMYUL-L-ASPARTATE: symbol met_201
- CARBON-DIOXIDE: symbol met_202
- CARBON-MONOXIDE: symbol met_203
- CARBOXYMETHYL-HYDROXYPHENYLPROPCOA: symbol met_204
- CARBOXYPHENYLAMINO-DEOXYRIBULOSE-P: symbol met_205
- CARNITINE
- CATECHOL
- CDP
- CDP-CHOLINE: symbol met_209
- CDP-ETHANOLAMINE: symbol met_210
- CH3-MALONATE-S-ALD: symbol met_211
- CH33ADO
- CHLOROPHYLL
- CHLOROPHYLL-A: symbol met_214
- CHLOROPHYLL-B: symbol met_215
- CHLOROPHYLLIDE
- CHLOROPHYLLIDE-A: symbol met_217
- CHOLESTEROL
- CHOLINE
- CHORISMATE
- CINNAMALDEHYDE
- CINNAMOYL-COA: symbol met_222
- CINNAMYL-ALC: symbol met_223
- CIS-3-HEXENAL: symbol met_224
- CIS-3-HEXENOL: symbol met_225
- CIS-ACONITATE: symbol met_226
- CIT
- CL-: symbol met_228
- CMP
- CMP-KDO: symbol met_230
- CO-A: symbol met_231
- CONIFERYL-ALCOHOL: symbol met_232
- CONIFERYL-ALDEHYDE: symbol met_233
- COPROPORPHYRINOGEN_III
- COUMARALDEHYDE
- COUMARATE
- COUMARIN
- COUMARYL-ALCOHOL: symbol met_238
- COUMARYL-COA: symbol met_239
- CPD-1002: symbol met_240
- CPD-1003: symbol met_241
- CPD-1063: symbol met_242
- CPD-1086: symbol met_243
- CPD-1091: symbol met_244
- CPD-1093: symbol met_245
- CPD-1099: symbol met_246
- CPD-110: symbol met_247
- CPD-1102: symbol met_248
- CPD-1107: symbol met_249
- CPD-1242: symbol met_250
- CPD-1301: symbol met_251
- CPD-1302: symbol met_252
- CPD-166: symbol met_253
- CPD-170: symbol met_254
- CPD-171: symbol met_255
- CPD-1777: symbol met_256
- CPD-178: symbol met_257
- CPD-1825: symbol met_258
- CPD-1861: symbol met_259
- CPD-1862: symbol met_260
- CPD-1863: symbol met_261
- CPD-1881: symbol met_262
- CPD-190: symbol met_263
- CPD-195: symbol met_264
- CPD-1961: symbol met_265
- CPD-1962: symbol met_266
- CPD-1981: symbol met_267
- CPD-204: symbol met_268
- CPD-206: symbol met_269
- CPD-2181: symbol met_270
- CPD-2182: symbol met_271
- CPD-2183: symbol met_272
- CPD-2184: symbol met_273
- CPD-2185: symbol met_274
- CPD-2186: symbol met_275
- CPD-2187: symbol met_276
- CPD-2188: symbol met_277
- CPD-2189: symbol met_278
- CPD-2190: symbol met_279
- CPD-229: symbol met_280
- CPD-236: symbol met_281
- CPD-249: symbol met_282
- CPD-251: symbol met_283
- CPD-2743: symbol met_284
- CPD-292: symbol met_285
- CPD-296: symbol met_286
- CPD-2961: symbol met_287
- CPD-3: symbol met_288
- CPD-3041: symbol met_289
- CPD-3061: symbol met_290
- CPD-313: symbol met_291
- CPD-318: symbol met_292
- CPD-330: symbol met_293
- CPD-332: symbol met_294
- CPD-335: symbol met_295
- CPD-371: symbol met_296
- CPD-3941: symbol met_297
- CPD-3943: symbol met_298
- CPD-3945: symbol met_299
- CPD-3946: symbol met_300
- CPD-397: symbol met_301
- CPD-4: symbol met_302
- CPD-406: symbol met_303
- CPD-4081: symbol met_304
- CPD-4101: symbol met_305
- CPD-412: symbol met_306
- CPD-4124: symbol met_307
- CPD-4125: symbol met_308
- CPD-4126: symbol met_309
- CPD-4127: symbol met_310
- CPD-4141: symbol met_311
- CPD-4142: symbol met_312
- CPD-4143: symbol met_313
- CPD-4161: symbol met_314
- CPD-4162: symbol met_315
- CPD-4184: symbol met_316
- CPD-4186: symbol met_317
- CPD-4187: symbol met_318
- CPD-4201: symbol met_319
- CPD-4202: symbol met_320
- CPD-4203: symbol met_321
- CPD-4204: symbol met_322
- CPD-4205: symbol met_323
- CPD-4206: symbol met_324
- CPD-4207: symbol met_325
- CPD-4208: symbol met_326
- CPD-4209: symbol met_327
- CPD-4210: symbol met_328
- CPD-4211: symbol met_329
- CPD-4261: symbol met_330
- CPD-431: symbol met_331
- CPD-440: symbol met_332
- CPD-444: symbol met_333
- CPD-4441: symbol met_334
- CPD-4442: symbol met_335
- CPD-4443: symbol met_336
- CPD-4482: symbol met_337
- CPD-4483: symbol met_338
- CPD-4568: symbol met_339
- CPD-4573: symbol met_340
- CPD-4575: symbol met_341
- CPD-4576: symbol met_342
- CPD-4577: symbol met_343
- CPD-4578: symbol met_344
- CPD-4579: symbol met_345
- CPD-458: symbol met_346
- CPD-4580: symbol met_347
- CPD-4581: symbol met_348
- CPD-459: symbol met_349
- CPD-4602: symbol met_350
- CPD-4603: symbol met_351
- CPD-4604: symbol met_352
- CPD-4607: symbol met_353
- CPD-4608: symbol met_354
- CPD-4609: symbol met_355
- CPD-4610: symbol met_356
- CPD-4611: symbol met_357
- CPD-4612: symbol met_358
- CPD-4613: symbol met_359
- CPD-4614: symbol met_360
- CPD-4615: symbol met_361
- CPD-4616: symbol met_362
- CPD-4617: symbol met_363
- CPD-4618: symbol met_364
- CPD-4619: symbol met_365
- CPD-4620: symbol met_366
- CPD-4621: symbol met_367
- CPD-4622: symbol met_368
- CPD-463: symbol met_369
- CPD-464: symbol met_370
- CPD-465: symbol met_371
- CPD-468: symbol met_372
- CPD-469: symbol met_373
- CPD-4702: symbol met_374
- CPD-474: symbol met_375
- CPD-475: symbol met_376
- CPD-477: symbol met_377
- CPD-479: symbol met_378
- CPD-482: symbol met_379
- CPD-488: symbol met_380
- CPD-4886: symbol met_381
- CPD-4887: symbol met_382
- CPD-4888: symbol met_383
- CPD-4889: symbol met_384
- CPD-4890: symbol met_385
- CPD-4891: symbol met_386
- CPD-4892: symbol met_387
- CPD-4893: symbol met_388
- CPD-490: symbol met_389
- CPD-4903: symbol met_390
- CPD-498: symbol met_391
- CPD-499: symbol met_392
- CPD-501: symbol met_393
- CPD-505: symbol met_394
- CPD-506: symbol met_395
- CPD-510: symbol met_396
- CPD-5161: symbol met_397
- CPD-5162: symbol met_398
- CPD-5163: symbol met_399
- CPD-5164: symbol met_400
- CPD-5165: symbol met_401
- CPD-5166: symbol met_402
- CPD-5167: symbol met_403
- CPD-5168: symbol met_404
- CPD-5169: symbol met_405
- CPD-5170: symbol met_406
- CPD-520: symbol met_407
- CPD-534: symbol met_408
- CPD-535: symbol met_409
- CPD-5441: symbol met_410
- CPD-548: symbol met_411
- CPD-55: symbol met_412
- CPD-5521: symbol met_413
- CPD-558: symbol met_414
- CPD-560: symbol met_415
- CPD-5601: symbol met_416
- CPD-5602: symbol met_417
- CPD-5661: symbol met_418
- CPD-5662: symbol met_419
- CPD-568: symbol met_420
- CPD-5725: symbol met_421
- CPD-5804: symbol met_422
- CPD-5821: symbol met_423
- CPD-59: symbol met_424
- CPD-590: symbol met_425
- CPD-591: symbol met_426
- CPD-597: symbol met_427
- CPD-598: symbol met_428
- CPD-602: symbol met_429
- CPD-603: symbol met_430
- CPD-6082: symbol met_431
- CPD-609: symbol met_432
- CPD-611: symbol met_433
- CPD-6121: symbol met_434
- CPD-6122: symbol met_435
- CPD-6123: symbol met_436
- CPD-6124: symbol met_437
- CPD-6141: symbol met_438
- CPD-6142: symbol met_439
- CPD-6181: symbol met_440
- CPD-6201: symbol met_441
- CPD-6202: symbol met_442
- CPD-6203: symbol met_443
- CPD-6221: symbol met_444
- CPD-6222: symbol met_445
- CPD-6223: symbol met_446
- CPD-6224: symbol met_447
- CPD-6225: symbol met_448
- CPD-6226: symbol met_449
- CPD-6227: symbol met_450
- CPD-6228: symbol met_451
- CPD-63: symbol met_452
- CPD-632: symbol met_453
- CPD-634: symbol met_454
- CPD-6365: symbol met_455
- CPD-6366: symbol met_456
- CPD-6367: symbol met_457
- CPD-638: symbol met_458
- CPD-641: symbol met_459
- CPD-6441: symbol met_460
- CPD-6442: symbol met_461
- CPD-6443: symbol met_462
- CPD-649: symbol met_463
- CPD-650: symbol met_464
- CPD-6501: symbol met_465
- CPD-6562: symbol met_466
- CPD-6563: symbol met_467
- CPD-659: symbol met_468
- CPD-663: symbol met_469
- CPD-6661: symbol met_470
- CPD-667: symbol met_471
- CPD-6681: symbol met_472
- CPD-67: symbol met_473
- CPD-674: symbol met_474
- CPD-6741: symbol met_475
- CPD-6742: symbol met_476
- CPD-6743: symbol met_477
- CPD-6744: symbol met_478
- CPD-6745: symbol met_479
- CPD-6746: symbol met_480
- CPD-6747: symbol met_481
- CPD-676: symbol met_482
- CPD-6781: symbol met_483
- CPD-6782: symbol met_484
- CPD-6783: symbol met_485
- CPD-68: symbol met_486
- CPD-69: symbol met_487
- CPD-692: symbol met_488
- CPD-693: symbol met_489
- CPD-6947: symbol met_490
- CPD-6948: symbol met_491
- CPD-695: symbol met_492
- CPD-696: symbol met_493
- CPD-697: symbol met_494
- CPD-6971: symbol met_495
- CPD-6972: symbol met_496
- CPD-6974: symbol met_497
- CPD-698: symbol met_498
- CPD-6991: symbol met_499
- CPD-6993: symbol met_500
- CPD-6994: symbol met_501
- CPD-700: symbol met_502
- CPD-7002: symbol met_503
- CPD-7003: symbol met_504
- CPD-7004: symbol met_505
- CPD-7005: symbol met_506
- CPD-7006: symbol met_507
- CPD-7013: symbol met_508
- CPD-7014: symbol met_509
- CPD-7015: symbol met_510
- CPD-7016: symbol met_511
- CPD-7025: symbol met_512
- CPD-7046: symbol met_513
- CPD-706: symbol met_514
- CPD-7061: symbol met_515
- CPD-7063: symbol met_516
- CPD-7064: symbol met_517
- CPD-707: symbol met_518
- CPD-7078: symbol met_519
- CPD-708: symbol met_520
- CPD-709: symbol met_521
- CPD-710: symbol met_522
- CPD-7100: symbol met_523
- CPD-7104: symbol met_524
- CPD-7105: symbol met_525
- CPD-7107: symbol met_526
- CPD-7109: symbol met_527
- CPD-711: symbol met_528
- CPD-712: symbol met_529
- CPD-713: symbol met_530
- CPD-714: symbol met_531
- CPD-715: symbol met_532
- CPD-7158: symbol met_533
- CPD-716: symbol met_534
- CPD-717: symbol met_535
- CPD-718: symbol met_536
- CPD-7189: symbol met_537
- CPD-719: symbol met_538
- CPD-7190: symbol met_539
- CPD-7191: symbol met_540
- CPD-7192: symbol met_541
- CPD-7193: symbol met_542
- CPD-720: symbol met_543
- CPD-7202: symbol met_544
- CPD-7204: symbol met_545
- CPD-723: symbol met_546
- CPD-7234: symbol met_547
- CPD-724: symbol met_548
- CPD-725: symbol met_549
- CPD-728: symbol met_550
- CPD-729: symbol met_551
- CPD-730: symbol met_552
- CPD-731: symbol met_553
- CPD-734: symbol met_554
- CPD-7417: symbol met_555
- CPD-7418: symbol met_556
- CPD-7424: symbol met_557
- CPD-7496: symbol met_558
- CPD-7614: symbol met_559
- CPD-7615: symbol met_560
- CPD-7616: symbol met_561
- CPD-7618: symbol met_562
- CPD-7619: symbol met_563
- CPD-7620: symbol met_564
- CPD-763: symbol met_565
- CPD-7670: symbol met_566
- CPD-7671: symbol met_567
- CPD-7725: symbol met_568
- CPD-7727: symbol met_569
- CPD-79: symbol met_570
- CPD-8004: symbol met_571
- CPD-8006: symbol met_572
- CPD-8007: symbol met_573
- CPD-8009: symbol met_574
- CPD-8011: symbol met_575
- CPD-8012: symbol met_576
- CPD-8013: symbol met_577
- CPD-8033: symbol met_578
- CPD-8034: symbol met_579
- CPD-8046: symbol met_580
- CPD-8047: symbol met_581
- CPD-8058: symbol met_582
- CPD-8065: symbol met_583
- CPD-8066: symbol met_584
- CPD-8071: symbol met_585
- CPD-8073: symbol met_586
- CPD-8074: symbol met_587
- CPD-8075: symbol met_588
- CPD-8076: symbol met_589
- CPD-8077: symbol met_590
- CPD-8078: symbol met_591
- CPD-8079: symbol met_592
- CPD-8080: symbol met_593
- CPD-8081: symbol met_594
- CPD-8082: symbol met_595
- CPD-8083: symbol met_596
- CPD-8084: symbol met_597
- CPD-8086: symbol met_598
- CPD-8087: symbol met_599
- CPD-8088: symbol met_600
- CPD-8089: symbol met_601
- CPD-8090: symbol met_602
- CPD-8091: symbol met_603
- CPD-8092: symbol met_604
- CPD-8093: symbol met_605
- CPD-8094: symbol met_606
- CPD-8095: symbol met_607
- CPD-8096: symbol met_608
- CPD-8097: symbol met_609
- CPD-8098: symbol met_610
- CPD-81: symbol met_611
- CPD-8111: symbol met_612
- CPD-8122: symbol met_613
- CPD-8123: symbol met_614
- CPD-8124: symbol met_615
- CPD-8134: symbol met_616
- CPD-8135: symbol met_617
- CPD-8155: symbol met_618
- CPD-8157: symbol met_619
- CPD-8158: symbol met_620
- CPD-8159: symbol met_621
- CPD-8160: symbol met_622
- CPD-8161: symbol met_623
- CPD-8162: symbol met_624
- CPD-8163: symbol met_625
- CPD-8164: symbol met_626
- CPD-8165: symbol met_627
- CPD-8166: symbol met_628
- CPD-8167: symbol met_629
- CPD-8168: symbol met_630
- CPD-8186: symbol met_631
- CPD-8192: symbol met_632
- CPD-82: symbol met_633
- CPD-8214: symbol met_634
- CPD-822: symbol met_635
- CPD-8225: symbol met_636
- CPD-8230: symbol met_637
- CPD-8232: symbol met_638
- CPD-8233: symbol met_639
- CPD-8234: symbol met_640
- CPD-8235: symbol met_641
- CPD-8236: symbol met_642
- CPD-8237: symbol met_643
- CPD-8238: symbol met_644
- CPD-8239: symbol met_645
- CPD-8240: symbol met_646
- CPD-8241: symbol met_647
- CPD-8242: symbol met_648
- CPD-8243: symbol met_649
- CPD-8245: symbol met_650
- CPD-8246: symbol met_651
- CPD-8247: symbol met_652
- CPD-8248: symbol met_653
- CPD-8250: symbol met_654
- CPD-8259: symbol met_655
- CPD-84: symbol met_656
- CPD-842: symbol met_657
- CPD-85: symbol met_658
- CPD-8609: symbol met_659
- CPD-8610: symbol met_660
- CPD-8611: symbol met_661
- CPD-8612: symbol met_662
- CPD-8613: symbol met_663
- CPD-8617: symbol met_664
- CPD-8618: symbol met_665
- CPD-8619: symbol met_666
- CPD-885: symbol met_667
- CPD-8941: symbol met_668
- CPD-8942: symbol met_669
- CPD-8943: symbol met_670
- CPD-90: symbol met_671
- CPD-9016: symbol met_672
- CPD-9017: symbol met_673
- CPD-9038: symbol met_674
- CPD-94: symbol met_675
- CPD0-1028: symbol met_676
- CPD0-1063: symbol met_677
- CPD1A0-6100: symbol met_678
- CPD1A0-6102: symbol met_679
- CPD1F-114: symbol met_680
- CPD1F-115: symbol met_681
- CPD1F-118: symbol met_682
- CPD1F-119: symbol met_683
- CPD1F-120: symbol met_684
- CPD1F-126: symbol met_685
- CPD1F-128: symbol met_686
- CPD1F-129: symbol met_687
- CPD1F-130: symbol met_688
- CPD1F-131: symbol met_689
- CPD1F-132: symbol met_690
- CPD1F-133: symbol met_691
- CPD1F-134: symbol met_692
- CPD1F-135: symbol met_693
- CPD1F-136: symbol met_694
- CPD1F-137: symbol met_695
- CPD1F-138: symbol met_696
- CPD1F-139: symbol met_697
- CPD1F-140: symbol met_698
- CPD1F-2: symbol met_699
- CPD1F-4: symbol met_700
- CPD1F-420: symbol met_701
- CPD1F-431: symbol met_702
- CPD1F-437: symbol met_703
- CPD1F-453: symbol met_704
- CPD1F-461: symbol met_705
- CPD1F-462: symbol met_706
- CPD1F-766: symbol met_707
- CPD1F-84: symbol met_708
- CPD1F-86: symbol met_709
- CPD1F-90: symbol met_710
- CPD1F-92: symbol met_711
- CPD1F-95: symbol met_712
- CPD1F-96: symbol met_713
- CPD1F-97: symbol met_714
- CPDQT-10: symbol met_715
- CPDQT-13: symbol met_716
- CPDQT-14: symbol met_717
- CPDQT-15: symbol met_718
- CPDQT-16: symbol met_719
- CPDQT-17: symbol met_720
- CPDQT-18: symbol met_721
- CPDQT-26: symbol met_722
- CPDQT-27: symbol met_723
- CPDQT-28: symbol met_724
- CPDQT-29: symbol met_725
- CPDQT-30: symbol met_726
- CPDQT-31: symbol met_727
- CPDQT-32: symbol met_728
- CPDQT-33: symbol met_729
- CPDQT-34: symbol met_730
- CPDQT-35: symbol met_731
- CPDQT-36: symbol met_732
- CPDQT-37: symbol met_733
- CPDQT-38: symbol met_734
- CPDQT-39: symbol met_735
- CPDQT-4: symbol met_736
- CPDQT-40: symbol met_737
- CPDQT-41: symbol met_738
- CPDQT-50: symbol met_739
- CPDQT-51: symbol met_740
- CPDQT-52: symbol met_741
- CPDQT-7: symbol met_742
- CPDQT-8: symbol met_743
- CPDQT-9: symbol met_744
- CROTONYL-COA: symbol met_745
- CTP
- CYCLOARTENOL
- CYCLOEUCALENOL
- CYS
- CYS-GLY: symbol met_750
- CYTIDINE
- CisAconitate
- Citrate
- CoA
- Cofactors
- Cyt_ox
- Cyt_red
- Cytochromes-C: symbol met_758
- Cytochromes-C-Reduced: symbol met_759
- D-6-P-GLUCONO-DELTA-LACTONE: symbol met_760
- D-ALA-D-ALA: symbol met_761
- D-ALANINE: symbol met_762
- D-CARNITINE: symbol met_763
- D-CARNITINYL-COA: symbol met_764
- D-CYSTEINE: symbol met_765
- D-ERYTHRO-IMIDAZOLE-GLYCEROL-P: symbol met_766
- D-GALACTURONATE: symbol met_767
- D-GLUCOSAMINE-6-P: symbol met_768
- D-Galactose: symbol met_769
- D-LACTATE: symbol met_770
- D-MYO-INOSITOL-1-MONOPHOSPHATE: symbol met_771
- D-MYO-INOSITOL-34-BISPHOSPHATE: symbol met_772
- D-RIBULOSE-1-P: symbol met_773
- D-SEDOHEPTULOSE-7-P: symbol met_774
- D-XYLULOSE: symbol met_775
- DADP
- DAMP
- DATP
- DCDP
- DCMP
- DCTP
- DEAMIDO-NAD: symbol met_782
- DEHYDROQUINATE
- DEHYDROSPHINGANINE
- DELTA-TOCOPHEROL: symbol met_785
- DELTA{1}-PIPERIDEINE-2-6-DICARBOXYLATE: symbol met_786
- DEMETHYLMENAQUINONE
- DEOXY-RIBOSE-1P: symbol met_788
- DEOXY-RIBOSE-5P: symbol met_789
- DEOXYADENOSINE
- DEOXYCYTIDINE
- DEOXYINOSINE
- DEOXYURIDINE
- DEOXYXYLULOSE-5P: symbol met_794
- DEPHOSPHO-COA: symbol met_795
- DETHIOBIOTIN
- DGDP
- DGMP
- DGTP
- DI-H-OROTATE: symbol met_800
- DI-H-URACIL: symbol met_801
- DIAMINO-OH-PHOSPHORIBOSYLAMINO-PYR: symbol met_802
- DIAMINONONANOATE
- DIHYDRO-NEO-PTERIN: symbol met_804
- DIHYDRO-SPHINGOSINE: symbol met_805
- DIHYDROFOLATE
- DIHYDROKAEMPFEROL-CMPD: symbol met_807
- DIHYDROLIPOAMIDE
- DIHYDRONEOPTERIN-P: symbol met_809
- DIHYDRONEOPTERIN-P3: symbol met_810
- DIHYDROPTERIN-CH2OH-PP: symbol met_811
- DIHYDROSIROHYDROCHLORIN
- DIHYDROXY-ACETONE-PHOSPHATE: symbol met_813
- DIHYDROXY-BUTANONE-P: symbol met_814
- DIHYDROXYACETONE
- DIHYDROXYNAPHTHOATE
- DIMETHYL-D-RIBITYL-LUMAZINE: symbol met_817
- DIOH-ISOVALERATE: symbol met_818
- DIVINYL-PROTOCHLOROPHYLLIDE-A: symbol met_819
- DMPBQ
- DOLICHOL
- DOLICHOLP
- DOPAMINE
- DPG
- DTDP-D-GLUCOSE: symbol met_825
- DTDP-DEOH-DEOXY-GLUCOSE: symbol met_826
- DTDP-DEOH-DEOXY-MANNOSE: symbol met_827
- DTDP-RHAMNOSE: symbol met_828
- DUDP
- DUMP
- DUTP
- E-: symbol met_832
- E-PHENYLITACONYL-COA: symbol met_833
- ENT-COPALYL-DIPHOSPHATE: symbol met_834
- ENT-KAUR-16-EN-19-AL: symbol met_835
- ENT-KAUR-16-EN-19-OL: symbol met_836
- EPISTEROL
- EPOXYOCTA-CPD: symbol met_838
- EPOXYSQUALENE
- EPYRIDALDOX
- ERYTHROSE-4P: symbol met_841
- ETHANOL-AMINE: symbol met_842
- ETHYLENE-CMPD: symbol met_843
- ETOH
- FAD
- FADH2
- FARNESYL-PP: symbol met_847
- FE+2: symbol met_848
- FE+3: symbol met_849
- FERULIC-ACID: symbol met_850
- FERULOYL-COA: symbol met_851
- FMN
- FMNH2
- FORMALDEHYDE
- FORMAMIDE
- FORMATE
- FRU
- FRUCTOSE-16-DIPHOSPHATE: symbol met_858
- FRUCTOSE-6P: symbol met_859
- FUM
- Fum
- G3P
- GALACTOSE
- GALACTOSE-1P: symbol met_864
- GAMA-TOCOPHEROL: symbol met_865
- GAP
- GDP
- GDP-4-DEHYDRO-6-DEOXY-D-MANNOSE: symbol met_868
- GDP-D-GLUCOSE: symbol met_869
- GDP-L-GALACTOSE: symbol met_870
- GDP-MANNOSE: symbol met_871
- GERANIAL
- GERANYL-PP: symbol met_873
- GERANYLGERANYL-PP: symbol met_874
- GLC
- GLC-1-P: symbol met_876
- GLC-6-P: symbol met_877
- GLN
- GLT
- GLUCONATE
- GLUCOSAMINE-1P: symbol met_881
- GLUCURONATE
- GLUTACONYL-COA: symbol met_883
- GLUTAMATE-1-SEMIALDEHYDE: symbol met_884
- GLUTARYL-COA: symbol met_885
- GLUTATHIONE
- GLY
- GLYCERATE
- GLYCEROL
- GLYCEROL-3P: symbol met_890
- GLYCOLALDEHYDE
- GLYCOLLATE
- GLYOX
- GMP
- GTP
- GUANINE
- GUANOSINE
- GUANOSINE_DIPHOSPHATE_FUCOSE
- H2CO3
- HCL
- HCN
- HCO3
- HEME_O
- HEPTADECANE-CPD: symbol met_904
- HEXANAL
- HIS
- HISTIDINAL
- HISTIDINOL
- HMP
- HOMO-CYS: symbol met_910
- HOMO-SER: symbol met_911
- HOMOGENTISATE
- HOMOMETHIONINE
- HS
- HSCN
- HYDROGEN-MOLECULE: symbol met_916
- HYDROGEN-PEROXIDE: symbol met_917
- HYDROXY-METHYL-BUTENYL-DIP: symbol met_918
- HYDROXYCINNAMOYL-COA: symbol met_919
- HYDROXYMETHYLBILANE
- HYPOXANTHINE
- ICOSANOYL-COA: symbol met_922
- ILE
- IMIDAZOLE-ACETOL-P: symbol met_924
- IMINOASPARTATE
- IMP
- INDOLE
- INDOLE-3-ACETALDOXIME: symbol met_928
- INDOLE-3-ACETYL-ALA: symbol met_929
- INDOLE-3-ACETYL-ASP: symbol met_930
- INDOLE-3-ACETYL-GLN: symbol met_931
- INDOLE-3-ACETYL-GLU: symbol met_932
- INDOLE-3-ACETYL-LEU: symbol met_933
- INDOLE-3-GLYCEROL-P: symbol met_934